Anamorsin-NDOR1 complex
Type: complex
Organism: Homo sapiens
Identifier: SIGNOR-C717
Members: CIAPIN1, NDOR1

Targets:
Anamorsin-NDOR1 complex (complex) up-regulates the quantity of iron-sulfur cluster (small molecule) by chemical modification. PMID 23596212